EC 3.2.1.52: beta-N-acetylhexosaminidase (BRENDA) (part 10 of 23)
Reaction: hydrolysis of terminal non-reducing N-acetyl-D-hexosamine residues in N-acetyl-beta-D-hexosaminides

Inhibitors (-) (continued):
- N-acetyl-beta-D-galactosaminolactone; Rattus norvegicus, Trigonella foenum-graecum [Mian 1979, Bouquelet 1976]
- N-acetyl-beta-D-glucosamine; Trichinella spiralis [Bruce 2006]
- N-acetyl-beta-D-glucosamine (inhibited by GlcNAc, but not by GalNAc); Bos taurus [Gao 2001]
- N-acetyl-beta-D-glucosaminolactone; Rattus norvegicus, Trigonella foenum-graecum, Aspergillus niger, Sclerotinia fructigena, Ovis aries [Mian 1979, Bouquelet 1976, Jones 1980, Reyes 1973, Woollen 1961]
- N-acetyl-beta-D-glucosaminolactone (both isozymes); Rattus norvegicus [Hall 1992]
- N-acetyl-beta-D-glucosaminolactone (complete inhibition with 100 mM); Helicella ericetorum [Calvo 1978]
- N-acetyl-beta-D-glucosaminolactone (untreated: with 0.02 mM 65% of activity remains, treated with 7-diazonaphtalene-1,3-disulfonic acid: with 0.02 mM 70% of activity remains); Mycobacterium leprae [Wheeler 1982]
- N-acetyl-beta-D-glucosaminolactone (with 0.002 mM 65% of activity remains); Canavalia ensiformis [Li 1970]
- N-acetyl-beta-D-glucosaminolactone (with 0.02 30% of activity remains); Armadillo officinalis [Wheeler 1982]
- N-acetyl-beta-D-glucosaminolactone (with 1 mM 4.7% of activity and with 0.1 mM 6.6% of activity remains); Streptomyces sp. [Iwamoto 1987]
- N-acetyl-beta-D-glucosaminolactone (with 10 mM 75% inhibition); Sus scrofa [Garcia-Alonso 1990]
- N-acetyl-D-galactosamine; Cupiennius salei, Rattus norvegicus, Mizuhopecten yessoensis, Homo sapiens, Bos taurus, Bacillus sp. (in: Bacteria), Ovis aries, Trichoderma harzianum [Mommsen 1980, Mian 1979, Sakai 1993, Den Tandt 1991, Khar 1977, Berkeley 1973, Woollen 1961, Nieder 2004]
- N-acetyl-D-galactosamine (45% inhibition at 20 mM); Prunus serotina [Poulton 1985]
- N-acetyl-D-galactosamine (60% inhibition with 1 mM); Homo sapiens [Stirling 1972]
- N-acetyl-D-galactosamine (80% inhibition with 100 mM); Helicella ericetorum [Calvo 1978]
- N-acetyl-D-galactosamine (PI: concentration of 30 mM causes 69% inhibition, PII: concentration of 30 mM causes 80% inhibition); Sus scrofa [Devery 1984]
- N-acetyl-D-galactosamine (competitive inhibitor); Triticum aestivum, Tritrichomonas suis [Barber 1989, Edwards 1975]
- N-acetyl-D-galactosamine (competitive inhibitor; more potent than N-acetyl-D-glucosamine); Glycine max [Gers-Barlag 1988]
- N-acetyl-D-galactosamine (concentration of 10 mM causes 28% inhibition); Geobacillus stearothermophilus [Sakai 1994]
- N-acetyl-D-galactosamine (concentration of 10 mM causes 80% inhibition); Sus scrofa [Garcia-Alonso 1990]
- N-acetyl-D-galactosamine (inhibits N-acetylhexosaminidase and -galactosaminidase); Bos taurus, Rattus norvegicus [Frohwein 1967]
- N-acetyl-D-galactosamine (inhibits N-galactosaminidase); Rattus norvegicus [Izumi 1983]
- N-acetyl-D-galactosamine (with 10 mM 20% of activity remains); Canavalia ensiformis [Li 1970]
- N-acetyl-D-galactosamine (with 10 mM 52.6% of activity remains); Streptomyces sp. [Iwamoto 1987]
- N-acetyl-D-galactosamine (with 10 mM the hydrolysis of p-nitrophenyl-beta-2-acetamido-2-deoxy-D-glucopyranoside is reduced to 26%); Acremonium persicinum [Eriquez 1979]
- N-acetyl-D-galactosamine (with 30 mM 12.1% activity of liver enzyme type S, 13.6% of brain enzyme type S, 3.2-8.6% of liver enzyme type A and 2.9-9.9% of liver enzyme type B remains); Homo sapiens [Potier 1979]
- N-acetyl-D-galactosamine (with 60 mM 45% of activity remains); Bipolaris sorokiniana [Geimba 1998]
- N-acetyl-D-glucosamine; Tremella fuciformis, Cupiennius salei, Rattus norvegicus, Mizuhopecten yessoensis, Aspergillus niger, Bos taurus, Bacillus sp. (in: Bacteria), Ovis aries, Spodoptera frugiperda [Sone 1978, Mommsen 1980, Mian 1979, Sakai 1993, Jones 1980, Khar 1977, Berkeley 1973, Woollen 1961, Tomiya 2006]
- N-acetyl-D-glucosamine (80% inhibition with 100 mM); Helicella ericetorum [Calvo 1978]
- N-acetyl-D-glucosamine (competitive inhibitor); Trametes cinnabarina, Triticum aestivum, Tritrichomonas suis [Ohtakara 1988, Barber 1989, Edwards 1975]
- N-acetyl-D-glucosamine (competitive inhibitor; concentration of 10 mM causes 80% inhibition); Geobacillus stearothermophilus [Sakai 1994]
- N-acetyl-D-glucosamine (competitive inhibitor; less potent than N-acetyl-D-galactosamine); Glycine max [Gers-Barlag 1988]
- N-acetyl-D-glucosamine (concentration of 10 mM causes 60% inhibition); Sus scrofa [Garcia-Alonso 1990]
- N-acetyl-D-glucosamine (inhibits N-acetylgalactosaminidase activity); Trichoderma harzianum [Koga 1991]
- N-acetyl-D-glucosamine (inhibits N-acetylhexosaminidase and -glucosaminidase); Bos taurus, Rattus norvegicus [Frohwein 1967]
- N-acetyl-D-glucosamine (inhibits N-glucosaminidase); Rattus norvegicus [Izumi 1983]
- N-acetyl-D-glucosamine (with 0.75 M 34% of activity remains); Homo sapiens [Den Tandt 1991]
- N-acetyl-D-glucosamine (with 10 mM 33-35% of activity remains); Trametes cinnabarina [Ohtakara 1981]
- N-acetyl-D-glucosamine (with 10 mM 64.2% of activity remains); Streptomyces sp. [Iwamoto 1987]
- N-acetyl-D-glucosamine (with 10 mM 88% of activity remains); Canavalia ensiformis [Li 1970]
- N-acetyl-D-glucosamine (with 10 mM the hydrolysis of p-nitrophenyl-beta-2-acetamido-2-deoxy-D-galactopyranoside is reduced to 32%); Acremonium persicinum [Eriquez 1979]
- N-acetyl-D-glucosamine (with 2 mM 85%, with 4 mM 75%, with 8 mM 65% and with 12 mM 59% of activity remains); Phycomyces blakesleeanus [Cohen 1986]
- N-acetyl-D-glucosamine (with 30 mM 40.7% activity of liver enzyme type S, 19.9% of brain enzyme type S, 19.9-24.6% of liver enzyme type A and 20.9-30.5% of liver enzyme type B remains); Homo sapiens [Potier 1979]
- N-acetyl-D-glucosamine (with 60 mM 24% of activity remains); Bipolaris sorokiniana [Geimba 1998]
- N-acetylcastanospermine (30% with 1 mM inhibitor and 2.5 mM substrate); Mus musculus [Gutternigg 2009]
- N-acetylgalactosamine (61.9% relative inhibition, three concentrations of 10, 50, and 100 mM tested); Phlebotomus papatasi [Jacobson 2007]
- N-acetylglucosamine (76.2% relative inhibition, three concentrations of 10, 50, and 100 mM tested); Phlebotomus papatasi [Jacobson 2007]
- N-acetylglucosamine thiazoline; Homo sapiens [Tropak 2007b]
- N-acetylglucosamine(1-5)lactone; Cupiennius salei [Mommsen 1980]
- N-acetylglucosamine-6-sulfate (with 10 mM 86% of activity remains); Bipolaris sorokiniana [Geimba 1998]
- N-acetylglucosamine-isothiocyanate (with 10 mM 46% of activity remains); Bipolaris sorokiniana [Geimba 1998]
- N-Acetylimidazole (1 mM, 31% inhibition); Oryza sativa [Jin 2002]
- N-acetylleucine; Cupiennius salei [Mommsen 1980]
- N-acetylmannosamine; Cupiennius salei [Mommsen 1980]
- N-acetylmannosamine (with 10 mM 83% of activity remains); Bipolaris sorokiniana [Geimba 1998]
- N-benzyl-2-acetamido-1,2,4-trideoxy-1,4-imino-D-arabinitol (competitive inhibitor); Canavalia sp. [Rountree 2009]
- N-benzyl-2-acetamido-1,2,4-trideoxy-1,4-imino-D-arabinitol (potent inhibitor); Bos taurus [Rountree 2009]
- N-benzyl-2-acetamido-1,2,4-trideoxy-1,4-imino-D-arabinitol (weak competitive inhibitor); Homo sapiens [Rountree 2009]
- N-benzyl-2-acetamido-1,2,4-trideoxy-1,4-imino-L-arabinitol; Bos taurus [Rountree 2009]
- N-benzyl-2-acetamido-1,2,4-trideoxy-1,4-imino-L-arabinitol (noncompetitive inhibitor); Canavalia sp. [Rountree 2009]
- N-benzyl-2-acetamido-1,2,4-trideoxy-1,4-imino-L-arabinitol (potent noncompetitive inhibitor, inhibits human placenta beta-N-acetylhexosaminidase 2.5fold better than DNJ-NAc 13); Homo sapiens [Rountree 2009]
- N-bromosuccinimide (modifcation of the indole group of tryptophan by N-bromosuccinimide completely inactivates the enzyme); Scylla serrata, Penaeus vannamei [Xie 2009a, Xie 2009b]
- N-bromosuccinimide (with 0.025 mM 4.4% of activity remains); Brassica oleracea [Chang 1998]
- N-butyl-2-acetamido-1,2,4-trideoxy-1,4-imino-L-arabinitol; Canavalia sp. [Rountree 2009]
- N-butyldeoxynojirimycin; Saccharolobus solfataricus [Ferrara 2014]
- N-ethyl-5-phenyl-isoxazolium-3'-sulfonate (with 30 mM 23.3% of activity remains); Brassica oleracea [Chang 1998]
- N-ethylmaleimide (N-acetylglucosaminidase); Bos taurus, Rattus norvegicus [Frohwein 1967]
- Na+ (slight inhibition at 5 mM); Paenibacillus sp. TS12 [Sumida 2009]
- Na2S2O3 (9% inhibition at 1 mM); Sotalia fluviatilis [Gomes Junior 2010]
- NaCl (10 mM final concentration); Trichomonas vaginalis [Sanon 2005]
- NaCl (with 1 mM 80% of activity remains, with 2 mM 50% of activity remains); Vibrio furnissii [Keyhani 1996]
- NAG-thiazoline; Ostrinia furnacalis, Homo sapiens [Chen 2018, Yang 2018, Dong 2019, Shen 2018]
- NAG-thiazoline (mechanism-based inhibitor); Aggregatibacter actinomycetemcomitans [Manuel 2007]
- nagstatin; Homo sapiens [Shen 2018]
- NaOH (unbroken bacteria: total inhibition with 1 M, extract: with 1 M 9% of activity remains); Mycobacterium leprae [Wheeler 1982]
- naphthalene-1,4-diyl bis(trifluoroacetate); Homo sapiens [Tropak 2007a]
- naphthalimide; Ostrinia furnacalis, Homo sapiens [Chen 2018, Dong 2019, Shen 2018]
- NH4+ (20% inhibition with 2 M, 5% inhibition with 2 M); Bacillus sp. (in: Bacteria) [Ortiz 1972]
- Ni2+ (strong inhibition at 5 mM); Paenibacillus sp. TS12 [Sumida 2009]
- not inhibited by aprotinin and trypsin; Nilaparvata lugens [Zhang 2017]
- O-(2-acetamido-2-deoxy-D-glucopyranosylidene) amino-N-phenylcarbamate (PUGNAc); Homo sapiens [Macauley 2005]
- O-(2-acetamido-2-deoxy-D-glucopyranosylidene)amino N-phenylcarbamate (60% inhibition with 1 mM inhibitor and 2.5 mM substrate); Mus musculus [Gutternigg 2009]
- O-(2-acetamido-2-deoxy-D-glucopyranosylidene)amino N-phenylcarbamate (inhibitor of both human O-GlcNAcase and human beta-hexosaminidase); Homo sapiens [Stubbs 2006]
- O-(2-deoxy-2-butamido-D-glucopyranosylidene)amino N-phenylcarbamate (inhibitor of both human O-GlcNAcase and human beta-hexosaminidase); Homo sapiens [Stubbs 2006]
- O-(2-deoxy-2-hexamido-D-glucopyranosylidene)amino N-phenylcarbamate (inhibitor of both human O-GlcNAcase and human beta-hexosaminidase); Homo sapiens [Stubbs 2006]
- O-(2-deoxy-2-isobutamido-D-glucopyranosylidene)amino N-phenylcarbamate (inhibitor of both human O-GlcNAcase and human beta-hexosaminidase); Homo sapiens [Stubbs 2006]
- O-(2-deoxy-2-isovaleramido-D-glucopyranosylidene)amino N-phenylcarbamate (inhibitor of both human O-GlcNAcase and human beta-hexosaminidase); Homo sapiens [Stubbs 2006]
- O-(2-deoxy-2-propamido-D-glucopyranosylidene)amino N-phenylcarbamate (inhibitor of both human O-GlcNAcase and human beta-hexosaminidase); Homo sapiens [Stubbs 2006]
- O-(2-deoxy-2-valeramido-D-glucopyranosylidene)amino N-phenylcarbamate (inhibitor of both human O-GlcNAcase and human beta-hexosaminidase); Homo sapiens [Stubbs 2006]
- O-2-acetamido-2-deoxy-beta-D-glucopyranosyl-(1-4)-2-acetamido-3-O-(D-carboxyethyl)-2-deoxy-D-glucose (substrate inhibition above 0.2 mM); Bacillus sp. (in: Bacteria) [Berkeley 1973]
- p-aminophenyl 1-thio-beta-L-fucopyranoside; Limulus polyphemus [Jain 1977]
- p-chloromercuribenzoate; Bos taurus [Khar 1977, Verpoorte 1972]
- p-chloromercuribenzoate (0.025 and 0.05 mM cause 70 and 83% inhibition); Oryctolagus cuniculus [Farooqui 1980]
- p-chloromercuribenzoate (0.1 mM cause 16% inhibition); Bacillus sp. (in: Bacteria) [Berkeley 1973]
- p-chloromercuribenzoate (43% inhibition with 0.5 mM); Tremella fuciformis [Sone 1978]
- p-chloromercuribenzoate (concentration of 2 mM causes 28.5% inhibition); Mizuhopecten yessoensis [Sakai 1993]
- p-chloromercuribenzoate (form A: 93% inhibition with 0.1 mM, form P: 98% inhibition with 0.1 mM); Homo sapiens [Stirling 1972]
- p-chloromercuribenzoate (inhibits forms II, III and IV, competitive inhibition); Trigonella foenum-graecum [Bouquelet 1978]
- p-chloromercuribenzoate (with 1 mM 20% of activity remains); Styela plicata [Shigeta 1982]
- p-chloromercuriphenylsulfonate (concentration of 10 mM inhibited activity by 46%); Prunus serotina [Poulton 1985]
- p-chloromercuriphenylsulfonate (with 1 mM 38.3% of liver enzyme type S, 14.2% of brain enzyme type S, 1.9-2.2% of liver enzyme type A and 2.6-9.9% of liver enzyme type B remains); Homo sapiens [Potier 1979]
- p-hydroxymercuribenzoate (forms A and I retain 50% of glucosaminidase-activity if treated with 0.005 mM at pH 4.2, 5.6 or 7.0 for 15 min, glucosaminidase-activity of form B is stable at pH 4.2 and 7.0 in presence of 0.005 mM and inactivated by less than 5% at pH 5.6, galactosaminidase-activity is decreased by 50% if form A and I was treated with 0.1 mM at pH 4.2, 5.6 or 7.0, galactosaminidase-activity of form B is stable); Rattus norvegicus [Mian 1979]
- p-hydroxymercuribenzoate (inhibits N-acetylhexosaminidase, -galactosaminidase and -glucosaminidase); Bos taurus, Rattus norvegicus [Frohwein 1967]
- p-hydroxymercuribenzoic acid (1 mM, 22% inhibition); Oryza sativa [Jin 2002]
- p-methoxyphenyl 2-trimethylammonium-2-deoxy-beta-D-glucopyranosyl-(1,4)-2-acetamino-2-deoxy-beta-D-glucopyranoside; Ostrinia furnacalis, Streptomyces plicatus [Yang 2011]
- p-methoxyphenyl 2-trimethylammonium-2-deoxy-beta-D-glucopyranosyl-(1,4)-2-acetamino-2-deoxy-beta-D-glucopyranosyl-(1,4)-2-acetamino-2-deoxy-beta-D-glucopyranoside; Ostrinia furnacalis, Streptomyces plicatus [Yang 2011]
- p-methoxyphenyl 2-trimethylammonium-2-deoxy-beta-D-glucopyranosyl-(1,4)-2-acetamino-2-deoxy-beta-D-glucopyranosyl-(1,4)-2-acetamino-2-deoxy-beta-D-glucopyranosyl-(1,4)-2-acetamino-2-deoxy-beta-D-glucopyranoside; Ostrinia furnacalis, Streptomyces plicatus [Yang 2011]
- p-methoxyphenyl 2-trimethylammonium-2-deoxy-beta-D-glucopyranosyl-(1,4)-2-acetamino-2-deoxy-beta-D-glucopyranosyl-(1,4)-2-acetamino-2-deoxy-beta-D-glucopyranosyl-(1,4)-2-acetamino-2-deoxy-beta-D-glucopyranosyl-(1,4)-2-acetamino-2-deoxy-beta-D-glucopyranoside; Ostrinia furnacalis, Streptomyces plicatus [Yang 2011]
- p-nitrophenyl 2-deoxy-2-thioacetamido-beta-D-galactopyranoside (competitive inhibition); Turbatrix aceti [Bedi 1984]
- p-nitrophenyl 2-deoxy-2-thioacetamido-beta-D-glucopyranoside (competitive inhibition); Turbatrix aceti [Bedi 1984]
- p-nitrophenyl-beta-2-acetamido-2-deoxy-D-glucopyranoside; Lupinus luteus, Phycomyces blakesleeanus [Pocsi 1990b, Cohen 1986]
- p-nitrophenyl-beta-2-acetamido-2-deoxy-D-glucopyranoside (at higher concentrations); Penicillium oxalicum [Yamamoto 1985]
- p-nitrophenyl-beta-2-acetamido-2-deoxy-D-glucopyranoside (inhibition by excess of substrate); Sclerotinia fructigena [Reyes 1973]
- p-nitrophenyl-beta-2-acetamido-2-deoxy-D-glucopyranoside (only beta-NAHA-IA, above 3.5 mM); Pisum sativum [Harley 1987]
- p-thiophenyl-1-thio-N-acetyl-beta-D-glucosaminide; Aspergillus niger [Jones 1980]
- Pb(NO3)2 (10 mM, 50% inhibition); Oryza sativa [Jin 2002]
- Pb2+; Bipolaris sorokiniana [Geimba 1998]
- phenyl N-acetylgalactosaminide; Ovis aries [Woollen 1961]
- phenyl N-acetylglucosaminide; Ovis aries [Woollen 1961]
- Phenylglyoxal (1 mM, 20% inhibition); Oryza sativa [Jin 2002]
- phenylmethanesulfonyl fluoride about 35% residual activity at 1 mM; Nilaparvata lugens [Zhang 2017]
- PUGNAc; Homo sapiens [Shen 2018]
- PUGNAc (97.3% inhibition at 0.1 mM); Homo sapiens [Dong 2019]
- PUGNAc (98.9% inhibition at 0.1 mM); Ostrinia furnacalis [Dong 2019]
- PUGNAc (i.e. O-(2-acetamido-2-deoxy-D-glucopyranosylidenamino) N-phenylcarbamate); Ostrinia furnacalis [Yang 2018]
- PUGNAc (i.e. O-(2-acetamido-2-deoxy-D-glucopyranosylidenamino) N-phenylcarbamate, 97.5% inhibition at 0.1 mM); Ostrinia furnacalis [Chen 2018]
- PUGNAc (i.e. O-(2-acetamido-2-deoxy-D-glucopyranosylidenamino) N-phenylcarbamate, complete inhibition at 0.001 mM); Akkermansia muciniphila [Wang 2018]
- PUGNAc (i.e. O-(2-acetamido-2-deoxy-D-glucopyranosylidene)amino-N-phenylcarbamate); Stackebrandtia nassauensis [Wang 2019]
- pyrimethamine; Homo sapiens [Tropak 2007b, Shen 2018]
- pyrimethamine (i.e. 5-(4-chlorophenyl)-6-ethylpyrimidine-2,4-diamine); Homo sapiens [Tropak 2015]
- RNAi (mediates mRNA suppression in S2 cells. About 50% reduction of Glc-NAcase activity through RNAi-mediated suppression regardless of applied dsRNA amounts compared to the case of original human erythropoietin-expressing S2 cells. GlcNAcase suppression decreases the amount of terminal Man available); Drosophila melanogaster [Kim 2009]
- S-(thiophen-3-ylmethyl) (2,2'-bithiophen-5-ylcarbonyl)thiocarbamate; Homo sapiens [Tropak 2007a]
- SDS (21% inhibition at 1 mM); Sotalia fluviatilis [Gomes Junior 2010]
- SDS (58% inhibition at 1% (w/v)); Stackebrandtia nassauensis [Wang 2019]
- SDS (almost complete inhibition at 1.0-0.1% (v/v) SDS); Akkermansia muciniphila [Wang 2018]
- SnCl2 (10 mM, 44% inhibition); Oryza sativa [Jin 2002]
- Sodium acetate (concentration of 10 mM results in 20% inhibition); Helicella ericetorum [Calvo 1978]
- Sodium acetate (concentration of 60 mM causes 80% inhibition); Mizuhopecten yessoensis [Sakai 1993]
- Sodium acetate (inhibits only N-acetylglucosaminidase-activity, concentration of 10 mM causes 30% inhibition); Trametes cinnabarina [Ohtakara 1981]
- Sodium acetate (with 10 mM 50% of activity remains); Canavalia ensiformis [Li 1970]
- Sodium acetate (with 50 mM 27% inhibition); Bos taurus [Sarber 1978]
- sodium taurodeoxycholate; Halocynthia roretzi [Uda 1983]
- sucrose (concentration of 10 mM causes 9% inhibition); Geobacillus stearothermophilus [Sakai 1994]
- tert-butyl {[(3aR,5R,6S,7R,7aR)-6,7-dihydroxy-5-(hydroxymethyl)-2-methyl-5,6,7,7a-tetrahydro-3aH-pyrano[3,2-d][1,3]thiazol-3a-yl]methyl}carbamate; Streptomyces plicatus [Amorelli 2008]
- thimerosal (inhibits activity in mucosal and tumor enzymes, 50% of activity remains after 1 h if form A is treated with 0.20 mM, form B with 1.75 mM and form I with 0.65 mM); Rattus norvegicus [Mian 1979]
- thioguanine; Homo sapiens [Tropak 2007b]
- thiophenyl-N-acetyl-beta-D-glucosaminide; Lupinus luteus [Pocsi 1990b]
- TMG-chitobiomycin; Ostrinia furnacalis [Yang 2018]
- TMG-chitotriomycin; Ostrinia furnacalis, Homo sapiens [Yang 2018, Dong 2019]
- TMG-chitotriomycin (mechanism of selective inhibition is related to the existence of the +1 subsite at the active pocket of OfHex1 and a key residue, Trp490, at this site. Mutation of Trp490 to Ala leads to a 2277fold decrease in sensitivity toward TMG-chitotriomycin as well as an 18-fold decrease in binding affinity for the substrate (GlcNAc)2); Ostrinia furnacalis [Liu 2011]
- Urea (19%, 33% and 40% inhibition with 4, 6 and 8 M); Bacillus sp. (in: Bacteria) [Ortiz 1972]
- Urea (44% inhibition at 1 mM); Stackebrandtia nassauensis [Wang 2019]
- Urea (with 2 mM hydrolysis of p-nitrophenyl-beta-2-acetamido-2-deoxy-D-glucopyranoside is reduced to 37%, hydrolysis of p-nitrophenyl-beta-2-acetamido-2-deoxy-D-galactopyranoside to 34%); Acremonium persicinum [Eriquez 1979]
- Zn2+; Glycine max [Gers-Barlag 1988]
- Zn2+ (0.5 mM, significant inhibition); Carica papaya [Chen 2011]
- Zn2+ (1 mM, 86% inhibition of isoenzyme I, 62% inhibition of isoenzyme II); Capsicum annuum [Jagadeesh 2002]
- Zn2+ (100 mM); Aspergillus niger [Jones 1980]
- Zn2+ (2 mM cause 57% inhibition, 10 mM cause 78% inhibition); Bacillus sp. (in: Bacteria) [Berkeley 1973]
- Zn2+ (30%, 58% and 73% inhibition with 0.01 mM, 2 mM and 10 mM); Tremella fuciformis [Sone 1978]
- Zn2+ (42% inhibition at 1 mM, 87% at 50 mM); Lactococcus lactis [Nguyen 2012]
- Zn2+ (56% residual activity at 1 mM); Streptomyces alfalfae [Lv 2019]
- Zn2+ (all 4 isozymes, at 10 mM inhibition ranges from 20% for beta-NAHA-IC to 45% for beta-NAHA-II); Pisum sativum [Harley 1987]
- Zn2+ (concentration of 1 mM causes 70-80% inhibition); Turbatrix aceti [Bedi 1984]
- Zn2+ (isoenzyme I; isoenzyme II); Solanum lycopersicum [Jagadeesh 2006]

References:
[Wheeler 1982] Wheeler, P.R.; Bharadwaj, V.P.; Gregory, D. N-Acetyl-beta-glucosaminidase, beta-glucuronidase and acid phosphatase in Mycobacterium leprae (1982), J. Gen. Microbiol., 128, 1063-1071.
[Sone 1978] Sone, Y.; Misaki, A. Purification and characterization of beta-D-mannosidase and beta-N-acetyl-D-hexosaminidase of Tremella fuciformis (1978), J. Biochem., 83, 1135-1144.
[Izumi 1983] Izumi, T.; Suzuki, K. Neutral beta-N-acetylhexosaminidases of rat brain. Purification and enzymatic and immunological characterization (1983), J. Biol. Chem., 258, 6991-6999.
[Frohwein 1967] Frohwein, Y.Z.; Gatt, S. Isolation of beta-N-acetylhexosaminidase, beta-N-acetylglucosaminidase, and beta-N-acetylgalactosaminidase from calf brain (1967), Biochemistry, 6, 2775-2782.
[Ohtakara 1988] Ohtakara, A. Chitinase and beta-N-acetylhexosaminidase from Pycnoporus cinnabarinus (1988), Methods Enzymol., 161, 462-470.
[Mommsen 1980] Mommsen, T.P. Chitinase and beta-N-acetylglucosaminidase from the digestive fluid of the spider, Cupiennius salei (1980), Biochim. Biophys. Acta, 612, 361-372.
[Barber 1989] Barber, M.S.; Ride, J.P. Purification and properties of a wheat leaf N-acetyl-beta-D-hexosaminidase (1989), Plant Sci., 60, 163-172.
[Gers-Barlag 1988] Gers-Barlag, H.; Bartz, I.; Ruediger, H. beta-N-Acetylhexosaminidase from soybean (1988), Phytochemistry, 27, 3739-3741.
[Harley 1987] Harley, S.M.; Beevers, L. Isozymes of beta-N-acetylhexosaminidase from pea seeds (Pisum sativum L.) (1987), Plant Physiol., 85, 1118-1122.
[Poulton 1985] Poulton, J.E.; Thomas, M.A.; Ottwell, K.K.; McCormick, S.J. Partial purification and characterization of a beta-N-acetylhexosaminidase from black cherry (Prunus serotina Ehrh.) seeds (1985), Plant Sci., 42, 107-114.
[Yamamoto 1985] Yamamoto, K.; Lee, K.M.; Kumagai, H.; Tochikura, T. Purification and characterization of beta-N-acetylhexosaminidase from Penicillium oxalicum (1985), Agric. Biol. Chem., 49, 611-619.
[Uda 1983] Uda, Y.; Itoh, T. Purification and characterization of beta-N-acetylhexosaminidase from the ascidian, Halocynthia roretzi (1983), J. Biochem., 93, 847-855.
[Shigeta 1982] Shigeta, S.; Matsuda, A.; Oka, S. Purification and characterization of a beta-N-acetylhexosaminidase of sea-squirt (1982), J. Biochem., 92, 163-172.
[Ohtakara 1981] Ohtakara, A.; Yoshida, M.; Murakami, M.; Izumi, T. Purification and characterization of beta-N-acetylhexosaminidase from Pycnoporus cinnabarinus (1981), Agric. Biol. Chem., 45, 239-247.
[Farooqui 1980] Farooqui, A.A.; Srivastava, P.N. Isolation of beta-N-acetylhexosaminidase from rabbit semen and its role in fertilization (1980), Biochem. J., 191, 827-834.
[Potier 1979] Potier, M.; Teitelbaum, J.; Melancon, S.B.; Dallaire, L. Purification and some properties of liver and brain beta-N-acetyl-hexosaminidase S (1979), Biochim. Biophys. Acta, 566, 80-87.
[Eriquez 1979] Eriquez, L.A.; Pisano, M.A. Purification and characterization of an extracellular beta-N-acetylhexosaminidase from Paecilomyces persicinus (1979), J. Bacteriol., 137, 620-626.
[Mian 1979] Mian, N.; Herries, D.G.; Cowen, D.M.; Batte, E.A. The multiple forms and kinetic properties of the N-acetyl-beta-D-hexosaminidases from colonic tumours and mucosa of rats treated with 1,2-dimethylhydrazine (1979), Biochem. J., 177, 319-330.
[Calvo 1978] Calvo, P.; Reglero, A.; Cabezas, J.A. Purification and properties of beta-N-acetylhexosaminidase from the mollusc Helicella ericetorum Muller (1978), Biochem. J., 175, 743-750.
[Sarber 1978] Sarber, R.L.; Distler, J.J.; Jourdian, G.W. beta-N-Acetylhexosaminidase from bovine testes (1978), Methods Enzymol., 50, 520-523.
[Bouquelet 1978] Bouquelet, S.; Spik, G. Properties of four molecular forms of N-acetyl-beta-D-hexosaminidase isolated from germinating seeds of fenugreek (Trigonella foenum graecum) (1978), Eur. J. Biochem., 84, 551-559.
[Bouquelet 1976] Bouquelet, S.; Spik, G. Characterization and localization of four forms of N-acetyl-beta-D-hexosaminidase from fenugreek (Trigonella foenum graecum) germinated seeds (1976), FEBS Lett., 63, 95-101.
[Edwards 1975] Edwards, R.G.; Thomas, P.; Westwood, J.H. The purification and properties of a beta-N-acetylhexosaminidase from Trichomonas foetus (1975), Biochem. J., 151, 145-148.
[Li 1970] Li, S.C.; Li, Y.T. Studies on the glycosidases of jack bean meal, III. Crystallisation and properties of beta-N-acetylhexosaminidase (1970), J. Biol. Chem., 245, 5153-5160.
[Koga 1991] Koga, K.; Iwamoto, Y.; Sakamoto, H.; Hatano, K.; Sano, M.; Kato, I. Purification and characterization of beta-N-acetylhexosaminidase from Trichoderma harzianum (1991), Agric. Biol. Chem., 55, 2817-2823.
[Keyhani 1996] Keyhani, N.O.; Roseman, S. The chitin catabolic cascade in the marine bacterium Vibrio furnissii: Molecular cloning, isolation, and characterization of a periplasmic beta-N-acetylhexosaminidase (1996), J. Biol. Chem., 271, 33425-33432.
[Garcia-Alonso 1990] Garcia-Alonso, J.; Reglero, A.; Cabezas, J.A. Purification and properties of beta-N-acetylhexosaminidase A from pig brain (1990), Int. J. Biochem., 22, 645-651.
[Chang 1998] Chang, C.T.; Young, F.P.; Chang, M.H.; Sung, H.Y. Purification and properties of beta-N-acetylhexosaminidase from cabbage (1998), Biochem. Mol. Biol. Int., 45, 371-380.
[Hall 1992] Hall, J.C.; Kochins, J.G.; Perez, F.M. Purification and characterization of N-acetyl-beta-D-hexosaminidase in different anatomical regions of the adult rat epididymis (1992), Biochem. Int., 28, 613-620.
[Geimba 1998] Geimba, M.P.; Riffel, A.; Brandelli, A. Purification and characterization of beta-N-acetylhexosaminidase from the phytopathogenic fungus Bipolaris sorokiniana (1998), J. Appl. Microbiol., 85, 708-714.
[Sakai 1993] Sakai, T.; Nakanishi, Y.; Kato, I. Purification and characterization of beta-N-acetyl-D-hexosaminidase from the mid-gut gland of scallop (Patinopecten yessoensis) (1993), Biosci. Biotechnol. Biochem., 57, 965-968.
[Sakai 1994] Sakai, K.; Narihara, M.; Kasama, Y.; Wakayama, M.; Moriguchi, M. Purification and characterization of thermostable beta-N-acetylhexosaminidase of Bacillus stearothermophilus CH-4 isolated from chitin-containing compost (1994), Appl. Environ. Microbiol., 60, 2911-2915.
[Pocsi 1990b] Pocsi, I.; Kiss, L.; Zsoldos-Madi, V.; Pinter, I. Studies on the N-acetyl-beta-D-hexosaminidase B from germinating Lupinus luteus L. seeds: II. Mechanism and inhibition with some 2-acetamido-2-deoxyaldono(1-4)lactones (1990), Biochim. Biophys. Acta, 1039, 119-122.
[Den Tandt 1991] Den Tandt, W.R.; Scharpe, S. Characteristics of hexosaminidase A in homogenates of white blood cells using methylumbelliferyl-N-acetyl-beta-D-glucosaminide-6-sulphate as substrate (1991), Clin. Chim. Acta, 199, 231-236.
[Iwamoto 1987] Iwamoto, T.; Okiura, T.; Sasaki, T.; Inaoka, M. Kinds of glycosidase and properties of beta-N-acetylglucosaminidase bound to mycelia of Streptomyces sp. (1987), J. Ferment. Technol., 65, 593-596.
[Cohen 1986] Cohen, R.J. beta-N-Acetylglucosaminidase from Phycomyces blakesleeanus (1986), Plant Sci., 43, 93-101.
[Bedi 1984] Bedi, G.S.; Shah, R.H.; Bahl, O.P. Studies on Turbatrix aceti beta-N-acetylglucosaminidase. 1.Purification and physicochemical characterization (1984), Arch. Biochem. Biophys., 233, 237-250.
[Devery 1984] Devery, R.; Collins, P.; Johnson, A.; Watson, G. Purification of pig gastric-mucosal N-acetyl-beta-D-glucosaminidase (1984), Biochem. Soc. Trans., 12, 460.
[Jones 1980] Jones, C.S.; Kosman, D.J. Purification, properties, kinetics, and mechanism of beta-N-acetylglucosaminidase from Aspergillus niger (1980), J. Biol. Chem., 255, 11861-11869.
[Khar 1977] Khar, A.; Anand, S.R. Studies on the glycosidases of semen. Purification and properties of beta-N-acetylglucosaminidase from bull sperm (1977), Biochim. Biophys. Acta, 483, 141-151.
[Jain 1977] Jain, R.S.; Binder, R.L.; Walz, C.; Buck, C.A.; Warren, L. Purification of beta-N-acetyl-D-glucosaminidase of the horseshoe crab by affinity chromatography (1977), J. Chromatogr., 136, 141-146.
[Berkeley 1973] Berkeley, R.C.W.; Brewer, S.J.; Ortiz, J.M.; Gillespie, J.B. An exo-beta-N-acetylglucosaminidase from Bacillus subtilis B. Characterization (1973), Biochim. Biophys. Acta, 309, 157-168.
[Ortiz 1972] Ortiz, J.M.; Gillespie, J.B.; Berkeley, R.C.W. An exo-beta-N-acetylglucosaminidase from Bacillus subtilis B. Extraction and purification (1972), Biochim. Biophys. Acta, 289, 174-186.
[Reyes 1973] Reyes, F.; Byrde, R.J. Partial purification and properties of a beta-N-acetylglucosaminidase from the fungus Sclerotina fructigena (1973), Biochem. J., 131, 381-388.
[Verpoorte 1972] Verpoorte, J.A. Purification of two beta-N-acetyl-D-glucosaminidases from beef spleen (1972), J. Biol. Chem., 247, 4787-4793.
[Stirling 1972] Stirling, J.L. Separation and characterization of N-acetyl-beta-glucosaminidases A and P from maternal serum (1972), Biochim. Biophys. Acta, 271, 154-162.
[Woollen 1961] Woollen, J.W.; Heymorth, R.; Walker, P.G. Studies on glucosaminidases. 3. Testicular N-acetyl-beta-D-glucosaminidase and N-acetyl-beta-D-galactosaminidase (1961), Biochem. J., 78, 111-116.
[Jin 2002] Jin, Y.L.; Jo, Y.Y.; Kim, K.Y.; Shim, J.H.; Kim, Y.W.; Park, R.D. Purification and characterization of beta-N-acetylhexosaminidase from rice seeds (2002), J. Biochem. Mol. Biol., 35, 313-319.
[Jagadeesh 2002] Jagadeesh, B.H.; Prabha, T.N. beta-Hexosaminidase, an enzyme from ripening bell capsicum (Capsicum annuum var variata) (2002), Phytochemistry, 61, 295-300.
[Sanon 2005] Sanon, A.; Tournaire-Arellano, C.; El Hage, S.Y.; Bories, C.; Caujolle, R.; Loiseau, P.M. N-acetyl-beta-D-hexosaminidase from Trichomonas vaginalis: substrate specificity and activity of inhibitors (2005), Biomed. Pharmacother., 59, 245-248.
[Nieder 2004] Nieder, V.; Kutzer, M.; Kren, V.; Gallego, R.G.; Kamerling, J.P.; Elling, L. Screening and characterization of beta-N-acetylhexosaminidases for the synthesis of nucleotide-activated disaccharides (2004), Enzyme Microb. Technol., 34, 407-414.
[Tomiya 2006] Tomiya, N.; Narang, S.; Park, J.; Abdul-Rahman, B.; Choi, O.; Singh, S.; Hiratake, J.; Sakata, S.; Betenbaugh, M.J.; Palter, K.B.; Lee, Y.C. Purification, characterization, and cloning of a spodoptera frugiperda SF9 beta-N-acetylhexosaminidase that hydrolyzes terminal N-acetylglucosamine on N-glycan core (2006), J. Biol. Chem., 281, 19545-19560.
[Bruce 2006] Bruce, A.F.; Gounaris, K. Characterisation of a secreted N-acetyl-beta-hexosaminidase from Trichinella spiralis (2006), Mol. Biochem. Parasitol., 145, 84-93.
[Tropak 2007a] Tropak, M.B.; Blanchard, J.E.; Withers, S.G.; Brown, E.D.; Mahuran, D. High-throughput screening for human lysosomal beta-N-acetyl hexosaminidase inhibitors acting as pharmacological chaperones (2007), Chem. Biol., 14, 153-164.
[Tropak 2007b] Tropak, M.B.; Mahuran, D. Lending a helping hand, screening chemical libraries for compounds that enhance beta-hexosaminidase A activity in GM2 gangliosidosis cells (2007), FEBS J., 274, 4951-4961.
[Manuel 2007] Manuel, S.G.; Ragunath, C.; Sait, H.B.; Izano, E.A.; Kaplan, J.B.; Ramasubbu, N. Role of active-site residues of dispersin B, a biofilm-releasing beta-hexosaminidase from a periodontal pathogen, in substrate hydrolysis (2007), FEBS J., 274, 5987-5999.
[Jacobson 2007] Jacobson, R.L.; Studentsky, L.; Schlein, Y. Glycolytic and chitinolytic activities of Phlebotomus papatasi (Diptera: Psychodidae) from diverse ecological habitats (2007), Folia Parasitol., 54, 301-309.
[Jagadeesh 2006] Jagadeesh, B.H.; Prabha, T.N.; Srinivasan, K. Multiple forms of beta-hexosaminidase in ripening tomato (Lycopersicum esculentum L.) (2006), Indian J. Plant Physiol., 11, 13-19.
[Gutternigg 2009] Gutternigg, M.; Rendic, D.; Voglauer, R.; Iskratsch, T.; Wilson, I.B. Mammalian cells contain a second nucleocytoplasmic hexosaminidase (2009), Biochem. J., 419, 83-90.
[Amorelli 2008] Amorelli, B.; Yang, C.; Rempel, B.; Withers, S.G.; Knapp, S. N-Acetylhexosaminidase inhibitory properties of C-1 homologated GlcNAc- and GalNAc-thiazolines (2008), Bioorg. Med. Chem. Lett., 18, 2944-2947.
[Rountree 2009] Rountree, J.S.; Butters, T.D.; Wormald, M.R.; Boomkamp, S.D.; Dwek, R.A.; Asano, N.; Ikeda, K.; Evinson, E.L.; Nash, R.J.; Fleet, G.W. Design, synthesis, and biological evaluation of enantiomeric beta-N-acetylhexosaminidase inhibitors LABNAc and DABNAc as potential agents against Tay-Sachs and Sandhoff disease (2009), ChemMedChem, 4, 378-392.
[Kim 2009] Kim, Y.K.; Kim, K.R.; Kang, D.G.; Jang, S.Y.; Kim, Y.H.; Cha, H.J. Suppression of beta-N-acetylglucosaminidase in the N-glycosylation pathway for complex glycoprotein formation in Drosophila S2 cells (2009), Glycobiology, 19, 301-308.
[Gao 2001] Gao, Y.; Wells, L.; Comer, F.I.; Parker, G.J.; Hart, G.W. Dynamic O-glycosylation of nuclear and cytosolic proteins: cloning and characterization of a neutral, cytosolic beta-N-acetylglucosaminidase from human brain (2001), J. Biol. Chem., 276, 9838-9845.
[Macauley 2005] Macauley, M.S.; Whitworth, G.E.; Debowski, A.W.; Chin, D.; Vocadlo, D.J. O-GlcNAcase uses substrate-assisted catalysis: kinetic analysis and development of highly selective mechanism-inspired inhibitors (2005), J. Biol. Chem., 280, 25313-25322.
[Stubbs 2006] Stubbs, K.A.; Zhang, N.; Vocadlo, D.J. A divergent synthesis of 2-acyl derivatives of PUGNAc yields selective inhibitors of O-GlcNAcase (2006), Org. Biomol. Chem., 4, 839-845.
[Xie 2009a] Xie, J.; Chen, C.; Yan, Y.; Zhang, J.; Lin, J.; Wang, Q.; Zhou, H.; Chen, Q. Inactivation kinetics of beta-N-acetyl-D-glucosaminidase from green crab (Scylla serrata) in dioxane solution (2009), J. Biomol. Struct. Dyn., 26, 509-515.
[Xie 2009b] Xie, X.L.; Huang, Q.S.; Wang, Y.; Ke, C.H.; Chen, Q.X. Modification and modificatory kinetics of the active center of prawn beta-N-acetyl-D-glucosaminidase (2009), J. Biomol. Struct. Dyn., 26, 781-786.
[Sumida 2009] Sumida, T.; Ishii, R.; Yanagisawa, T.; Yokoyama, S.; Ito, M. Molecular cloning and crystal structural analysis of a novel beta-N-acetylhexosaminidase from Paenibacillus sp. TS12 capable of degrading glycosphingolipids (2009), J. Mol. Biol., 392, 87-99.
[Gomes Junior 2010] Gomes Junior, J.E.; Souza, D.S.; Nascimento, R.M.; Lima, A.L.; Melo, J.A.; Rocha, T.L.; Miller, R.N.; Franco, O.L.; Grossi-de-Sa, M.F.; Abreu, L.R. Purification and characterization of a liver-derived beta-N-acetylhexosaminidase from marine mammal Sotalia fluviatilis (2010), Protein J., 29, 188-194.
[Yang 2011] Yang, Y.; Liu, T.; Yang, Y.; Wu, Q.; Yang, Q.; Yu, B. Synthesis, evaluation, and mechanism of N,N,N-trimethyl-D-glucosamine-(1-4)-chitooligosaccharides as selective inhibitors of glycosyl hydrolase family 20 beta-N-acetyl-D-hexosaminidases (2011), ChemBioChem, 12, 457-467.
[Chen 2011] Chen, L.; Chung, Y.; Chang, Y.; Chang, C. Characterisation of a ?-N-acetylhexosaminidase from a commercial papaya latex preparation (2011), Food Chem., 124, 1404-1410.
[Liu 2011] Liu, T.; Zhang, H.; Liu, F.; Wu, Q.; Shen, X.; Yang, Q. Structural determinants of an insect beta-N-Acetyl-D-hexosaminidase specialized as a chitinolytic enzyme (2011), J. Biol. Chem., 286, 4049-4058.
[Ferrara 2014] Ferrara, M.C.; Cobucci-Ponzano, B.; Carpentieri, A.; Henrissat, B.; Rossi, M.; Amoresano, A.; Moracci, M. The identification and molecular characterization of the first archaeal bifunctional exo-beta-glucosidase/N-acetyl-beta-glucosaminidase demonstrate that family GH116 is made of three functionally distinct subfamilies (2014), Biochim. Biophys. Acta, 1840, 367-377.
[Nguyen 2012] Nguyen, H.A.; Nguyen, T.H.; K?en, V.; Eijsink, V.G.; Haltrich, D.; Peterbauer, C.K. Heterologous expression and characterization of an N-acetyl-beta-D-hexosaminidase from Lactococcus lactis ssp. lactis IL1403 (2012), J. Agric. Food Chem., 60, 3275-3281.
[Chen 2018] Chen, W.; Shen, S.; Dong, L.; Zhang, J.; Yang, Q. Selective inhibition of beta-N-acetylhexosaminidases by thioglycosyl-naphthalimide hybrid molecules (2018), Bioorg. Med. Chem., 26, 394-400 .
[Yang 2018] Yang, H.; Liu, T.; Qi, H.; Huang, Z.; Hao, Z.; Ying, J.; Yang, Q.; Qian, X. Design and synthesis of thiazolylhydrazone derivatives as inhibitors of chitinolytic N-acetyl-beta-D-hexosaminidase (2018), Bioorg. Med. Chem., 26, 5420-5426 .
[Dong 2019] Dong, L.; Shen, S.; Chen, W.; Lu, H.; Xu, D.; Jin, S.; Yang, Q.; Zhang, J. Glycosyl triazoles as novel insect beta-N-acetylhexosaminidase OfHex1 inhibitors Design, synthesis, molecular docking and MD simulations (2019), Bioorg. Med. Chem., 27, 2315-2322 .
[Wang 2018] Wang, M.; Zhang, X.Y.; Guo, R.R.; Cai, Z.P.; Hu, X.C.; Chen, H.; Wei, S.; Voglmeir, J.; Liu, L. Cloning, purification and biochemical characterization of two beta-N-acetylhexosaminidases from the mucin-degrading gut bacterium Akkermansia muciniphila (2018), Carbohydr. Res., 457, 1-7 .
[Wang 2019] Wang, M.; Zheng, F.; Wang, T.; Lyu, Y.M.; Alteen, M.G.; Cai, Z.P.; Cui, Z.L.; Liu, L.; Voglmeir, J. Characterization of Stackebrandtia nassauensis GH 20 beta-hexosaminidase, a versatile biocatalyst for chitobiose degradation (2019), Int. J. Mol. Sci., 20, 1243 .
[Zhang 2017] Zhang, Y.; Ji, J.; Zhao, X.; Jin, R.; Li, J.; Wan, H. Expression, purification and enzymatic properties of a beta-N-acetylhexosaminidase from brown planthopper, Nilaparvata lugens (2017), J. Asia Pac. Entomol., 20, 1340-1343 .
[Lv 2019] Lv, C.; Gu, T.; Xu, K.; Gu, J.; Li, L.; Liu, X.; Zhang, A.; Gao, S.; Li, W.; Zhao, G. Biochemical characterization of a beta-N-acetylhexosaminidase from Streptomyces alfalfae and its application in the production of N-acetyl-D-glucosamine (2019), J. Biosci. Bioeng., 128, 135-141 .
[Shen 2018] Shen, S.; Chen, W.; Dong, L.; Yang, Q.; Lu, H.; Zhang, J. Design and synthesis of naphthalimide group-bearing thioglycosides as novel beta-N-acetylhexosaminidases inhibitors (2018), J. Enzyme Inhib. Med. Chem., 33, 445-452 .
[Tropak 2015] Tropak, M.B.; Zhang, J.; Yonekawa, S.; Rigat, B.A.; Aulakh, V.S.; Smith, M.R.; Hwang, H.J.; Ciufolini, M.A.; Mahuran, D.J. Pyrimethamine derivatives insight into binding mechanism and improved enhancement of mutant beta-N-acetylhexosaminidase activity (2015), J. Med. Chem., 58, 4483-4493 .